Ligand: galanin(D-Trp2) (pig)
Type: peptide

Targets:
- GAL1 receptor [GALR1] (agonist; pKi 6.2; human; PMID 9880084)
- GAL1 receptor [Galr1] (agonist; pKi 6.0-6.4; rat; PMID 9305929, 9722565)
- GAL2 receptor [GALR2] (agonist; pKi 6.7; human; PMID 9880084)
- GAL2 receptor [Galr2] (agonist; pEC50 6.8; rat; PMID 9305929)
- GAL2 receptor [Galr2] (agonist; pKi 7.6-8.2; rat; PMID 9305929, 9722565)
- GAL2 receptor [GALR2] (agonist; pEC50 6.5; human; PMID 9880084)
- GAL3 receptor [GALR3] (agonist; pKi 6.0; human; PMID 9722565)
- GAL3 receptor [Galr3] (agonist; pKi 6.0; rat; PMID 9722565, 9880084)